RPS28B (SGD:S000004254)
GO-CAM causal activity model. Organism: Saccharomyces cerevisiae S288C.

Annotated activities:
- RPS28B acts in cytoplasmic translation [curator inference: PMID 3533916]
- RPS28B acts in positive regulation of nuclear-transcribed mRNA catabolic process, deadenylation-dependent decay (input RPS28B) [mutant phenotype: PMID 24492965]
- RPS28B acts in ribosomal subunit export from nucleus [genetic interaction: PMID 16246728]
- RPS28B has structural constituent of ribosome [direct assay: PMID 3533916]
Other statements:
- RPS28B (part of cytosolic small ribosomal subunit) [direct assay: PMID 3533916]